Pathway figure: Protein Acetylation Going Viral: Implications in Antiviral Immunity and Viral Infection
Paper: Protein Acetylation Going Viral: Implications in Antiviral Immunity and Viral Infection. Minfei Xue, et al. Int J Mol Sci. 2022 Oct;23(19):11308. PMC9570087, F1
Candidate Homo sapiens genes, from OCR of the figure and alias matching: OTC, IFI16, KAT5, CGAS, HDAC9, HDAC3, SIRT1, OTUD3, IRF3, IRF7, HDAC6, IFNAR1, JAK1, STAT1, IRF9, TYK2, STAT2, IFNAR2, ISG15

Caption: Acetylation modulates key factors of type Ⅰ interferon (IFN) pathway during viral infection. In the upstream IFN signaling pathway, molecules such as cGAS, RIG-I, MAVS, IRF3, IRF7, and NF-κB, can be acetylated or deacetylated by specific acetyltransferases or deacetylases, modulating the production of IFN. In the downstream IFN signaling pathway, CBP can acetylate IFNAR2, STAT1, and STAT2, facilitating transcriptional activation of interferon-stimulated genes.
